Regulator: PCID2 (PCI domain containing 2)
Species: Homo sapiens
Database: CollecTRI2
Regulator class: candidate transcription cofactor
Content: signed links from curated resources and from text mining of abstracts (ExTRI2); counts in brackets are statements of an increase or a decrease

Activated targets (1):
- MAD2L1 (mitotic arrest deficient 2 like 1): ExTRI2; PMID 20870947

Targets with no sign in the literature, given a positive sign by the database's default rules (2):
- EID1 (EP300 interacting inhibitor of differentiation 1): ExTRI2; PMID 24167073
- SRCAP (Snf2 related CREBBP activator protein): ExTRI2; PMID 29138493
